Reaction class: C5a-C7a:S2a+*-*+O7a:C2b+O5a-C2b+O6a
KEGG reaction class RC02864 (atom-type changes at the reaction centre, the different atoms and the matched atoms)

[Substrate-product pairs]
* p-Coumaroyl-CoA / 4-Coumaroylshikimate
* p-Coumaroyl-CoA / p-Coumaroyl quinic acid
* Caffeoyl-CoA / Chlorogenate
* Caffeoyl-CoA / 5-O-Caffeoylshikimic acid

[Reactions]
* Caffeoyl-CoA + Quinate <=> CoA + Chlorogenate (R01945)
* p-Coumaroyl-CoA + Shikimate <=> CoA + 4-Coumaroylshikimate (R02416)
* p-Coumaroyl-CoA + Quinate <=> CoA + p-Coumaroyl quinic acid (R07432)
* 5-O-Caffeoylshikimic acid + CoA <=> Caffeoyl-CoA + Shikimate (R07433)

[Pathways]
* Phenylpropanoid biosynthesis (rn00940)
* Flavonoid biosynthesis (rn00941)
* Stilbenoid, diarylheptanoid and gingerol biosynthesis (rn00945)
* Metabolic pathways (rn01100)
* Biosynthesis of secondary metabolites (rn01110)

[Orthologs]
* shikimate O-hydroxycinnamoyltransferase [EC:2.3.1.133] (K13065)
